A logical model (Mammalia)


Species
- erk
- gsk3
- ikk
- nfkb
- ras
- egf
- traf2
- egfr
- ikb
- map3k1
- tnfr
- ap1
- p90rsk
- mek
- mkk4
- ex
- tnfa
- raf1
- creb
- map3k7
- mkk7
- cjun
- sos
- jnk
- p38
- pi3k
- akt
- ph
- nik
- rac

Logical rules
- creb: level 1 if p90rsk >= 1; otherwise 0
   inputs: p90rsk (activates)
- map3k1: level 1 if rac >= 1 or ras >= 1; otherwise 0
   inputs: ras (activates), rac (activates)
- ikk: level 1 if nik >= 1; otherwise 0
   inputs: nik (activates)
- ikb: level 1 if ikk < 1 or ex >= 1; otherwise 0
   inputs: ex (activates), ikk (inhibits)
- p38: level 1 if mkk4 >= 1; otherwise 0
   inputs: mkk4 (activates)
- jnk: level 1 if mkk7 >= 1; otherwise 0
   inputs: mkk7 (activates)
- mkk4: level 1 if map3k7 >= 1 or map3k1 >= 1; otherwise 0
   inputs: map3k1 (activates), map3k7 (activates)
- nik: level 1 if map3k7 >= 1; otherwise 0
   inputs: map3k7 (activates)
- cjun: level 1 if jnk >= 1; otherwise 0
   inputs: jnk (activates)
- pi3k: level 1 if tnfr >= 1 or egfr >= 1; otherwise 0
   inputs: egfr (activates), tnfr (activates)
- traf2: level 1 if tnfr >= 1; otherwise 0
   inputs: tnfr (activates)
- map3k7: level 1 if traf2 >= 1; otherwise 0
   inputs: traf2 (activates)
- sos: level 1 if egfr >= 1 or ph < 1; otherwise 0
   inputs: ph (inhibits), egfr (activates)
- rac: level 1 if pi3k >= 1; otherwise 0
   inputs: pi3k (activates)
- akt: level 1 if pi3k >= 1; otherwise 0
   inputs: pi3k (activates)
- nfkb: level 1 if ikb < 1; otherwise 0
   inputs: ikb (inhibits)
- p90rsk: level 1 if mek >= 1; otherwise 0
   inputs: mek (activates)
- erk: level 1 if mek >= 1; otherwise 0
   inputs: mek (activates)
- ph: level 1 if erk >= 1; otherwise 0
   inputs: erk (activates)
- raf1: level 1 if ras >= 1; otherwise 0
   inputs: ras (activates)
- mkk7: level 1 if map3k1 >= 1; otherwise 0
   inputs: map3k1 (activates)
- mek: level 1 if raf1 >= 1; otherwise 0
   inputs: raf1 (activates)
- tnfr: level 1 if tnfa >= 1; otherwise 0
   inputs: tnfa (activates)
- gsk3: level 1 if akt < 1; otherwise 0
   inputs: akt (inhibits)
- egfr: level 1 if egf >= 1; otherwise 0
   inputs: egf (activates)
- ex: level 1 if nfkb >= 1; otherwise 0
   inputs: nfkb (activates)
- ap1: level 1 if cjun >= 1; otherwise 0
   inputs: cjun (activates)
- ras: level 1 if sos >= 1; otherwise 0
   inputs: sos (activates)

This is MacNamara2012 - Signal transduction (SBML model, repository sybila/biodivine-boolean-models).

Organism: Mammalia
Annotated as: GO:0010468

MacNamara2012 - Signal transduction
A toy model of signal tranduction to illustrate how different logic formalizms (Boolean, fuzzy logic and differential equations) treat state and time, is described here.
This model was generated from the PKN-ToyPB.sif file available in cellnopt.data 0.7.8 (also on http://www.cellnopt.org (data section) using libSBML .
This model is described in the article:
State-time spectrum of signal transduction logic models.
MacNamara A, Terfve C, Henriques D, Bernabé BP, Saez-Rodriguez J
Physical Biology [2012, 9(4):045003]
Abstract:
Despite the current wealth of high-throughput data, our understanding of signal transduction is still incomplete. Mathematical modeling can be a tool to gain an insight into such processes. Detailed biochemical modeling provides deep understanding, but does not scale well above relatively a few proteins. In contrast, logic modeling can be used where the biochemical knowledge of the system is sparse and, because it is parameter free (or, at most, uses relatively a few parameters), it scales well to large networks that can be derived by manual curation or retrieved from public databases. Here, we present an overview of logic modeling formalisms in the context of training logic models to data, and specifically the different approaches to modeling qualitative to quantitative data (state) and dynamics (time) of signal transduction. We use a toy model of signal transduction to illustrate how different logic formalisms (Boolean, fuzzy logic and differential equations) treat state and time. Different formalisms allow for different features of the data to be captured, at the cost of extra requirements in terms of computational power and data quality and quantity. Through this demonstration, the assumptions behind each formalism are discussed, as well as their advantages and disadvantages and possible future developments.